microRNA: hsa-miR-3150b-3p
Species: Homo sapiens
Database: DIANA-TarBase

Experimentally supported targets (31):
PRKAB2, UBN2, HNRNPR, DUSP2, ZNF24, SNRNP200, VANGL1, ZNF721, YTHDF3, RAB2A, HERPUD1, ALDH9A1, FMNL3, NCBP1, PHF8, ZNF644, CDKN1A, CEP104, HLA-DQA1, SLAMF6, RPL13A, CAMK2G, SLAMF1, FBXO46, CCT3,
TAPBP, ZNF621, TMEM59, PHKB, NR3C1, ING3
